Pathway figure: Gene pathway analysis of the co-expression and co-localization of mRNAs in this study
Paper: LncRNA and mRNA expression profile of peripheral blood mononuclear cells in primary Sjögren’s syndrome patients. Yu Peng, et al. Sci Rep. 2020;10:19629. PMC7661519, F4
Text mining of the figure suggests these Homo sapiens genes: MVB12A, PGLS, SLC27A1, LINC00426, BISPR, HMGB1, BST2, GTPBP3, ABHD8, MT-TA, CMPK2, NRIR, RSAD2, RNF144A, IFI44, MIB2, CRIP2, NF1, LOXL2, MTOR, HDHD2, ATXN7, MCM8, FRMD3, LRWD1, ARMC9

Caption: The gene pathway analysis of the co-expression and co-localization of mRNAs in this study. (A) The gene pathway network of the co-location mRNAs, green ellipses represented for LncRNA, red ellipses represent for the upstream mRNA, blue ellipses represent for the downstream mRNA and the yellow ellipses represent for the gene functions or signaling pathways. (B) The gene pathway network of the co-expression mRNAs, green ellipses represent for LncRNA, red/blue ellipses represent for the co-expression mRNA (up-regulated/down-regulated); yellow ellipses represent the gene functions or signaling pathways.
